Curated chemical-gene interactions, Comparative Toxicogenomics Database (part 3 of 6)
Organism: Mus musculus

- Abcb1b, Abcg5, Adamts3, Add2, Ahcy, Alb, Aldh1l1, Amer2, Ano1, Ano3, Ap3b2, Ascl1, Asic4, Astn1, Atp8b3, Barhl1, Barhl2, Begain, Bhlhe23, Bok, Brsk2, C1ql2, Cabp1, Cacna1g, Cacng3, Cacng4, Cacng5, Cadm3, Camkv, Cartpt, Cbln1, Ccdc15, Ccdc39, Cdh4, Cdh6, Cdh8, Cdk5r1, Cdk5r2, Cdr1os, Celf3, Celf4, Celf5, Chd5, Chrna4, Chst8, Cited1, Cnmd, Cnnm1, Cnpy1, Cntn1, Cntnap2, Col20a1, Cox6b2, Cpne2, Cpne5, Crabp1, Crabp2, Crhbp, Crmp1, Crnde, Crx, Crxos, Cryaa, Cryba1, Crybb1, Cryga, Crygc, Cryge, Cx3cl1, Cxcl14, Dancr, Dazl, Dbx1, Dcxr, Ddit4l, Ddn, Dlx1, Dlx1as, Dlx2, Dlx6os1, Dmbx1, Dmrta2, Dnah8, Dner, Dok5, Dpysl4, Draxin, Dscam, Dscaml1, Ebf1, Ebf3, Eif3j1, Elavl3, Elfn2, Emx2, Epha10, Epha8, Ephx1, Evx2, C1qtnf12, Fam163a, Fam181a, Fam181b, Ripor2, Dipk1c, Fam81a, Sack1a, Fbxo41, Fezf1, Fibcd1, Fign, Firre, Foxn4, Fsbp, Fzd10, Fzd9, Gad2, Gadd45g, Galnt9, Gap43, Garem2, Gatm, Gdap1l1, Gdf7, Ggt7, Gipr, Gjb3, Gjd2, Gje1, Glyctk, Got1l1, Gpr137b-ps, Gpr22, Gprin1, Gpx2, Grhl3, Grm2, Grm4, Gsc2, Gucy2e, Hal, Hdx, Hpca, Htr3a, Igdcc3, Igfbp1, Igfbpl1, Igsf21, Iho1, Insm1 (PMID 30951980)
- Insyn2a, Iqck, Kcna1, Kcna5, Kcnc1, Kcng1, Kcnh4, Kcnip2, Khdrbs3, Klhdc8a, Ldlrad2, Lgi4, Lhx2, Lhx5, Lhx9, Lime1, Lin28b, Lix1, Lmo1, Lmo3, Lncenc1, Lrp2, Lrrc27, Lrrtm2, Lrtm1, Luzp2, Ly6h, Lzts1, Mab21l1, Mab21l2, Mab21l3, Mamstr, Mapk10, Mapk8ip2, Masp2, Mcrip2, Mdga1, Meg3, Mfsd2a, Miat, Mid1, Mir100hg, Mir124-2hg, Mir124a-1hg, Moap1, Msx3, Mtcl3, Mtfp1, Muc1, Myot, Myt1, Naaa, Nckap5, Ndst3, Necab1, Necab2, Necab3, Nell2, Neurod1, Neurod6, Neurog1, Ngef, Nhlh1, Nhlh2, Nkx2-9, Nkx6-2, Npl, Nptxr, Npy, Nr2e1, Nrxn2, Ntaq1, Ntng2, Ntrk2, Ntrk3, Nuak2, Nxph4, Olig2, Omd, Onecut1, Onecut2, Onecut3, Otx1, Padi3, Prkn, Pax2, Pax3, Pax5, Pax6, Pax7, Pbld1, Pcdha10, Pcdha6, Pcdhac1, Pcdhac2, Pcp4l1, Pcsk2, Pde1b, Pde2a, Pdss1, Phf21b, Pidd1, Pif1, Pipox, Pisd-ps3, Pitpnm3, Pitx1, Pla2g2f, Pla2g4b, Plcd4, Plk3, Plpp4, Pmaip1, Pnoc, Pou2f2, Pou3f1, Pou3f3, Ppp1r1b, Ppp2r2c, Prdm12, Prdm9, Prmt8, Prokr2, Ptprt, Pvt1, Pwwp4b, Qrfprl, Rad9b, Rai2, Ramp3, Rasl10b, Rbfox3, Rd3, Reep2, Reln, Rex2, Rgs16, Rgs8, Rhebl1, Rin1, Ripply1, Rn28s1, Rnf152, Rpl37rt, Rpp25, Rspo1, Rspo2, Rtn4rl1, Rtn4rl2, Sarm1 (PMID 30951980)
- Scn1a, Scn8a, Scrt1, Scube1, Scube2, Scube3, Scx, Sema6b, Serpina3f, Serpina3k, Serpina3m, Serpina3n, Serpinb1a, Sez6, Sez6l, Sez6l2, Sfrp4, Sgpp2, Shisa8, Shox2, Sim2, Slc17a6, Slc17a7, Slc1a2, Slc1a6, Slc32a1, Slc45a3, Slc6a11, Slc7a3, Slitrk2, Smpdl3a, Snap91, Sncb, Snhg11, Snhg15, Snhg20, Snhg7, Sntg1, Sohlh2, Sox1, Sp6, Sp8, Spry3, Srgn, Srrm3, Srrm4, Stk32c, Stmn3, Stmn4, Stum, Sult4a1, Sv2b, Svop, Synm, Syp, Syt1, Syt13, Tafa1, Tbr1, Tdrd1, Tfap2a, Tfap2b, Tfap2d, Tigd3, Tlcd3b, Tm7sf2, Tmem132b, Tomm6os, Trank1, Trim66, Trmt13, Tubb3, Uncx, Vat1l, Vxn, Wfdc1, Wnt3, Wnt3a, Wnt7a, Wnt8b, Wscd1, Wscd2, Xkr7, Xlr4a, Ybx2, Zbtb32, Zfp385b, Zfp551, Zfp692, Zfp712, Zfp987, Zic1, Zic4, Zic5, Zkscan16 (PMID 30951980)
- Abcd1, Acmsd, Adam21, Alpl, Apoa4, Aqp4, Asl, Atf3, Atosa, Atp6v1c1, Azin1, Bcl6, Bhlhe41, Bhmt2, Bmal2, Bod1l, Bpifb9a, Bri3, Btg2, Camk2b, Ca1, Ca5a, Cbfa2t2, Cbx4, Kash5, Ccnyl1, Ces2b, Ces2c, Cfap418, Chchd7, Chpf, Ciart, Coq10b, Coq4, Cript, Cyp2a4, D16Ertd472e, Dbp, Dck, Depp1, Dhcr7, Dhtkd1, Dop1b, Ecsit, Eeig1, Efcab8, Egr1, Eif4e1b, Elovl6, Epha2, Etnk2, Fabp5, Fam117b, Fam3c, Fasn, Fcgr2b, Fhit, Fktn, Flnb, Fmo5, Fnip2, Foxo3, Frmd4b, G0s2, Gdf15, Gen1, Gfra1, Gin1, Glt1d1, Gne, Gpam, Gpcpd1, Gpt2, Gyg1, Gys2, H2-M3, Haus6, Hcrtr2, Hes6, Hmgcr, Hnmt, Homez, Hopx, Hycc2, Icosl, Ido2, Ier2, Ifrd1, Il1rl2, Il6ra, Insig1, Ivns1abp, Jun, Junb, Kcnk5, Klf7, Lcn2, Ldlr, Lipe, Lipg, Lmo7, Lpin1, Ly6g, Mafb, Maff, Manea, Marveld1, Mbnl2, Mknk2, Mrpl11, Mrpl23, Mt2, Mtf1, Nags, Nat8f5, Noct, Nr0b2, Nrg4, Nudcd3, Oit3, Or10al4, Or10al7, Or1n2, Or4b1d, Or4c12, Or4c3, Or7g21, Oxct1, Pcdhb16, Pck1, Pcyt1a, Pdk2, Pdxk, Per1, Per2, Per3, Pex11a, Pfkfb1, Pim3, Pitpnc1, Pkd1l1, Polr1has, Polr2g, Por, Pp2d1, Prl7c1, Pyroxd1, Rab28, Rasal2, Rdh11 (PMID 33297965)
- Rfx5, Rhobtb1, Rorc, Rpf2, Rrp12, Saa1, Sbk1, Scml2, Sds, Sec16a, Sec22a, Sik1, Skint11, Slc16a14, Slc20a1, Slc25a11, Slc2a5, Slc37a4, Slc43a1, Slc46a3, Slc51b, Snai2, Sp140, Sprr1a, Spry4, Srbd1, Srd5a1, Srprb, St3gal5, Svopl, Syne3, Tat, Tbc1d30, Tcim, Tet1, Themis, Thrsp, Ticam1, Tmem129, Tmem242, Tob2, Traf2, Trak1, Trim37, Tsku, Tubgcp3, Txlnb, Tyrp1, Ube4b, Uck2, Upp2, Usp2, Vmn1r189, Vmn1r30, Vmn2r35, Vmn2r61, Wee1, Zbtb16, Zbtb25, Zbtb37, Zfp36, Zfp40, Zfp788 (PMID 33297965)
- Acta1, Acta2, Actc1, Aldh1a3, Arc, Arhgap8, Arhgdig, Arhgef6, Cdh13, Cdh15, Cdh17, Cdh23, Csf1r, Fcrl2, Gng4, Hhatl, Hmgcs2, Il17rb, Krt6b, Map3k7cl, Myl1, Myl4, Myl6b, Mylpf, Pacsin1, Pak5, Rhoh, Scrg1, Stfa3, Timd4, Ucma, Vwa2 (PMID 34850234)
- Atp6-ps, C4b, Ccl8, Cldn5, Cys1, Eef2k, Esrrb, Galnt6, Gas7, H1f2, Igha, Ighg1, Ighg2b, Igkc, Jchain, Kcnh2, Pcdhgb4, Ppm1k, Rpl10-ps1, Rpl10-ps3, Rrad, Sfxn2, Smarca2, Smim5, Snapin, Spp1, Sv2a, Ucp3, Zc3h6 (PMID 37611474)
- Atf4, B3gnt6, C1galt1, C1galt1c1, C2cd4a, Casp4, Casp6, Cd177, Cd24a, Cd48, Cd63, Cilp, Ctso, Fgf10, Fut1, Galnt10, Galnt12, Galnt3, Gcnt4, Gzmb, Il17d, Il18bp, Mmp7, Muc2, Reg3b, Reg3g, Tff3, Tuba1a (PMID 38908815)
- Atg16l1, Atg3, Atg5, Atg7, Bad, Bax, Cat, Kmt2e, Setd1a, Setd1b, Sod2, Suz12 (PMID 29741722)
- Actn2, Calm4, Coch, Epdr1, Gdf10, Guca2a, Mmp3, Nr2f6, Pate11, Rimklb (PMID 32071231)
- Cyp11a1, Gpx4, Hmox1, Hsd17b3, Nfe2l2, Sod1, Star (PMID 36541330)
- Il12a, Il12b, Il2, Il4, Nqo1 (PMID 33078840)
- Cpt1a, G6pc1, Scd1 (PMID 30145421)
- Foxo1, Gcg, Gck (PMID 36674557)
- Esr1, Esr2 (PMID 36310694)
- Hnf4a, Slc2a2 (PMID 35457000)
- Hspa1b, Hspa8 (PMID 37286763)
- Aplnr (PMID 29909315)
- Clca4a (PMID 31881267)
- Cyp17a1 (PMID 31132128)
- Esrrg (PMID 25111128)
- Gper1 (PMID 35569583)

The compound affects the methylation of gene:
- A1cf, Aamp, Aars2, Aarsd1, Aatk, Abca13, Abca7, Abcc4, Abhd15, Abhd17a, Abi3, Abtb1, Abtb3, Acacb, Acadvl, Acan, Ache, Acin1, Ackr2, Acnat2, Acsl1, Actl10, Actn1, Acvr1, Acvrl1, Acy3, Adad1, Adam11, Adam15, Adam8, Adam9, Adamts1, Adamts13, Adamts14, Adamts19, Adamtsl3, Adamtsl4, Adamtsl5, Adat3, Adck2, Adck5, Adgra1, Adgra2, Adgrb1, Adgrb2, Adipor1, Adnp2, Adora1, Adra1b, Adra1d, Aff1, Afmid, Agap3, Agbl2, Agbl5, Ago2, Agpat1, Agrn, Ahdc1, Aifm3, Ajap1, Ajuba, Ak1, Ak7, Akap1, Akap12, Akna, Aldh3a1, Alg1, Alpk2, Alpl, Amer2, Amigo2, Amotl2, Amz1, Anapc2, Ank3, Ankhd1, Ankrd11, Ankrd34a, Ankrd6, Anks6, Ano1, Ano8, Anpep, Anxa1, Anxa11, Aoc3, Ap3m2, Ap5b1, Ap5z1, Apba1, Apc2, Apobec1, Aqp5, Ar, Arc, Arf6, Arhgap1, Arhgap11a, Arhgap23, Arhgap24, Arhgap25, Arhgap29, Arhgap4, Arhgap45, Arhgap9, Arhgef10, Arhgef10l, Arhgef17, Arhgef19, Arhgef33, Arhgef4, Arhgef40, Arid1a, Arid2, Arid3c, Arl10, Arl5a, Armc3, Armc8, Armc9, Arpp21, Arsg, Arsi, Art3, Artn, Asb18, Asb9, Asic4, Aspdh, Asphd2, Asxl3, Atf6b, Atg2a, Atg9a, Atosb, Atp1a1, Atp1a2, Atp1a3, Atp1a4, Atp1b2, Atp2a3, Atp2c2, Atp4b, Atp8b2, Atp8b4, Atxn2, Atxn2l, B3galt4 (PMID 31683443)
- B3galt6, B3gat1, B3gnt8, B4galnt1, B4galnt4, B4galt2, B4gat1, Bahcc1, Baiap2l2, Barhl1, Basp1, Bcat2, Bcl2, Bcl2l11, Bcl6b, Bcl9l, Bdh1, Begain, Best3, Bfsp1, Bhlha15, Bicc1, Bin1, Bin2, Bloc1s3, Bmf, Bmp5, Bnc2, Brap, Brd1, Brd8, Brf1, Brinp2, Brsk1, Bsn, Bspry, Btnl10, Btrc, C1qa, C1ql3, C1qtnf2, C1qtnf5, C2cd4d, C4a, C5ar1, Cabp1, Cacna1a, Hpca, Cacna1b, Cacna1c, Cacna1e, Cacna1g, Cacna1h, Cacna1i, Cacna1s, Cacnb3, Cacng6, Cadm4, Calhm1, Calhm2, Calm3, Camk2a, Camta1, Camta2, Cand2, Capg, Capn10, Capn11, Capn12, Capn13, Ca2, Ca9, Card11, Carmil3, Cars1, Caskin2, Casz1, Cat, Catsper1, Catsper4, Cbarp, Cbfa2t3, Cbln1, Cbs, Cbx6, Cbx8, Ccdc13, Odad3, Ccdc177, Ccdc181, Ccdc184, Ccdc22, Ccdc32, Ccdc34, Ccdc60, Ccdc61, Drc2, Ccdc88b, Ccdc88c, Ccdc9, Ccdc97, Ccin, Cck, Ccm2l, Cd177, Cd27, Cd55b, Cd6, Cdc14a, Cdc42bpg, Cdc6, Cdh15, Cdh22, Cdh23, Cdh5, Cdk1, Cdk14, Cdk17, Cdk9, Cdkl1, Cdkl3, Cdkn1c, Cdx1, Ceacam20, Celf3, Celf5, Celsr3, Cend1, Cenpt, Cenpu, Cep192, Cep250, Cep95, Cerk, Ces4a, Cfap57, Cgnl1, Chad, Chadl, Chd3, Chd5, Chd6, Chdh, Cherp, Chkb, Chmp4c, Chmp6, Chn1, Chp1, Chpf2, Chrd (PMID 31683443)
- Chrm1, Chst1, Chst13, Chst5, Ciita, Cilp2, Cimap1d, Cish, Cited1, Cited4, Ciz1, Ckap4, Clcn4, Clcn6, Cldn4, Clec4g, Clic6, Clmn, Clspn, Clstn3, Cmtm7, Cngb1, Coa8, Cobll1, Col11a2, Col15a1, Col16a1, Col18a1, Col19a1, Col1a1, Col20a1, Col26a1, Col2a1, Col4a2, Col4a4, Col5a1, Col6a3, Col6a6, Col9a1, Col9a2, Commd1, Comp, Coq8b, Coro1a, Cpeb2, Cpne7, Cpsf1, Cpsf4l, Cpt1c, Cpz, Crb2, Crispld2, Crocc, Crtc3, Crx, Cryaa, Cryab, Crybb1, Crybb3, Crybg3, Csad, Csf1r, Csf3, Csk, Csmd2, Cstf1, Ctcf, Ctdsp1, Ctdsp2, Ccn2, Ctnnd2, Ctsa, Cuedc1, Cul7, Cux1, Cxcl12, Cxcr4, Cyp17a1, Cyp26b1, Cyp26c1, Cyp2d13, Cyp2w1, Cyp4b1, Cyp4f39, Cyp4f40, Cyp4f41-ps, Cyp7a1, Cyth1, D16Ertd472e, Daam1, Dact2, Dact3, Dalrd3, Dchs1, Dcun1d3, Ddah2, Ddit3, Ddr1, Ddrgk1, Ddx11, Ddx23, Ddx39a, Ddx42, Ddx54, Deaf1, Def6, Dennd2a, Dennd3, Dennd4b, Depdc1b, Des, Det1, Dgcr2, Dgkg, Dgkz, Dhh, Dhx35, Diaph2, Dido1, Dip2a, Diras1, Dis3l, Dkk3, Dlc1, Dlec1, Dlg2, Dlgap1, Dlgap3, Dlk1, Dll1, Dll4, Dmrt3, Dmrta1, Dmrtb1, Dnah1, Dnah11, Dnah17, Dnah2, Dnah5, Dnah9, Dnajb13, Dnajc14, Dnajc16, Dnal4, Dnm1, Dnttip1, Doc2b, Dock10, Dock8, Dock9 (PMID 31683443)
- Dok3, Dpp3, Dpp6, Drap1, Draxin, Dscaml1, Dtx1, Duox2, Dusp1, Dusp15, Dvl2, Dxo, Ecd, Ece1, Ece2, Ecel1, Ech1, Echdc3, Edar, Edc4, Eef2kmt, Efnb2, Efr3b, Egfl7, Egflam, Egr2, Ehbp1l1, Ehd2, Eif3c, Eif3g, Eif4e3, Eif4ebp1, Eif5a2, Elfn1, Elfn2, Elk3, Eln, Elp5, Emc8, Emilin1, Eml1, Eml6, Endog, Engase, Enthd1, Entpd2, Epb41l1, Epha10, Epha2, Ephb3, Ephb4, Epn2, Epop, Epor, Erbb3, Erc2, Ercc2, Ercc3, Ergic1, Ermap, Ern2, Espn, Espnl, Esrra, Etf1, Etnk2, Eva1b, Evpl, Exoc1, Exoc8, F12, Fam107b, Pheta1, Fam110a, Niban2, Fam131b, C1qtnf12, Fam13c, Fam161b, Fam171a2, Entrep2, Fam219a, Tent5c, Ripor2, Dipk1b, Fam78a, Sack1h, Lratd1, Fat3, Fbln2, Fbn2, Fbrsl1, Fbxl18, Fbxo24, Fbxo31, Fbxo40, Fbxo41, Fbxo42, Fcgr1, Fcho1, Fcsk, Fer1l4, Fer1l5, Fes, Ffar2, Fgf14, Fgfr3, Fibcd1, Fignl2, Fjx1, Fkbp10, Fkbp4, Fkbp6, Fkbpl, Flot2, Flt1, Flt4, Fmn1, Fmnl3, Fmod, Fndc1, Folr2, Fosb, Fosl1, Fosl2, Foxb2, Foxg1, Foxi2, Foxj1, Foxo4, Foxs1, Fpgs, Frem2, Frmpd1, Frmpd3, Fryl, Fsd2, Fshr, Ftcd, Fut4, Fut7, Fuz, Fxyd6, Fzd1, Fzd2, Fzd4, Fzd5, Fzd6, Gab1, Gabbr1 (PMID 31683443)
- Gabra5, Gal3st1, Galnt10, Galnt18, Galntl6, Galp, Galr3, Gas2l1, Gata4, Gata6, Gbx1, Gcnt2, Gdf15, Gdf3, Gfod1, Gfra1, Ggn, Ggt7, Git2, Gja4, Gja8, Gjb3, Gjc2, Gjd2, Glb1, Gli1, Glis1, Glyctk, Gnas, Gnat2, Gnaz, Gnb1l, Gnb2, Gnb4, Gnmt, Got1, Gpam, Gpat2, Gpat4, Gpatch2, Gpbar1, Gpc2, Gpld1, Gpr108, Gpr135, Gpr137, Gpr153, Gpr158, Gpr161, Gpr162, Gpr17, Gpr173, Gpr179, Gpr39, Gpr4, Gprin2, Gprin3, Gpsm3, Gpt2, Gramd1a, Tamalin, Grifin, Grik3, Grik4, Grin2c, Grin2d, Grin3b, Grip2, Grk5, Grm4, Grm5, Grn, Gsc2, Gse1, Haspin, Gsx2, Gtf3c2, Gucy2f, Gys1, Gzmm, Hal, Hand1, Hcn1, Hcn2, Hdac10, Hdac5, Hdc, Hdgfl3, Hes2, Hesx1, Hgfac, Hhipl1, Hibadh, Hic1, Hid1, Hip1, Hivep3, Hlx, Hmbs, Hmg20b, Hmgcl, Hmgcr, Hnf4a, Homer2, Hoxa4, Hoxa9, Hoxb1, Hoxb13, Hoxc10, Hoxd11, Hoxd3, Hpdl, Hr, Hras, Hrct1, Hrh3, Hs3st3a1, Hs6st1, Hsd17b1, Hsd17b7, Hspa12b, Hspa1l, Hspb9, Hspg2, Htatip2, Htr1d, Htr6, Htra3, Hunk, Hydin, Hykk, Hyou1, Icam5, Ido2, Ifnlr1, Igbp1b, Igf2, Igf2bp1, Igfals, Igfbp3, Igfbp7, Igfbpl1, Igfn1, Igsf21, Igsf23, Igsf3, Ikzf1, Il16, Il17b, Il25 (PMID 31683443)
- Il27, Il4i1, Il6st, Immp2l, Impdh1, Inafm2, Inha, Insc, Insm1, Insyn2a, Drc10, Iqcg, Iqgap2, Iqsec3, Irak2, Irf2bp1, Irf2bpl, Irf4, Irgc, Irgq, Irs2, Irx4, Itga2b, Itga6, Itga9, Itgal, Itgb3, Itgb4, Itgb5, Itgb6, Itgb7, Itpka, Itpr2, Itpr3, Izumo1r, Jak3, Jakmip3, Jdp2, Jph2, Jph3, Jph4, Jrk, Kank4, Kat2a, Kazald1, Kazn, Kcna2, Kcna4, Kcnb1, Kcnc4, Kcne1, Kcne3, Kcng1, Kcng4, Kcnh2, Kcnh3, Kcnip2, Kcnj11, Kcnj3, Kcnj6, Kcnk10, Kcnk13, Kcnk4, Kcnmb3, Kcnmb4, Kcnmb4os1, Kcnn1, Kcp, Kctd10, Kctd17, Kdelr3, Kdm4c, Kdm6b, Kdr, Khdrbs2, Khnyn, Kif17, Kif19a, Kif20a, Kif21b, Kif26a, Kif2b, Kif3c, Kif5a, Kifc2, Kifc3, Klb, Klc2, Klc3, Klf14, Klf2, Klhdc2, Klhdc7a, Klhdc8b, Klhl30, Klhl35, Klhl40, Klk5, Kmt2a, Kmt5a, Krabd3, Krt23, Krt42, Krt7, Krt71, Krt75, Krt8, Krt82, Krt84, Krtap17-1, Ksr2, L3mbtl1, Lactbl1, Lag3, Lamc2, Laptm5, Lats2, Layn, Lca5l, Ldb3, Ldhc, Ldlrad2, Leap2, Lefty1, Leng8, Letmd1, Lhx1, Lhx5, Lhx9, Lima1, Limd1, Lingo3, Lipe, Lmntd1, Lmo7, Lmod1, Lmtk3, Lncbate1, Lrfn4, Lrig2, Lrit3, Lrp1, Lrp2bp, Lrp8, Lrrc3, Lrrc32, Lrrc4b, Lrrc73, Lrrc8d, Lrrn2 (PMID 31683443)
- Lrrtm4, Lrsam1, Lrtm2, Ltb4r2, Ltbp3, Ltbp4, Ltk, Ly6g5c, Ly6g6c, Lyl1, Lypla2, Lysmd4, Lyzl4, Lzts3, Mab21l2, Maco1, Mad2l1, Mad2l1bp, Mag, Magi1, Magix, Maml3, Man2a2, Manea, Manf, Map10, Map1a, Map1b, Map3k10, Map3k11, Map3k6, Map3k9, Map4k1, Map6, Mapk15, Mapk8ip1, Mapk8ip2, Mapk8ip3, Mapkbp1, Marchf10, Marchf3, Marveld2, Mast1, Max, Mbd6, Mbnl2, Mbp, Mcrip2, Mcub, Mdga1, Med23, Mef2b, Meg3, Megf10, Megf6, Megf8, Meioc, Meis2, Meltf, Meox1, Mepe, Mex3b, Mfap5, Mfhas1, Mfn2, Mfrp, Mfsd6l, Mgat3, Mia2, Mia3, Mib2, Mical3, Micall1, Mideas, Mief2, Mif4gd, Mink1, Mip, Mir149, Mir25, Mir26b, Mir5709, Mrtfb, Mlana, Mlst8, Mmab, Mmp11, Mmp23, Mmp28, Mmp9, Mmrn2, Mn1, Mnt, Mob3c, Mobp, Mocs2, Morn3, Mos, Mpp2, Mprip, Mpst, Mpv17l2, Mpz, Mrap, Mrpl14, Mrpl27, Ms4a5, Msi1, Msl3l2, Msrb3, Mtcl1, Mtmr14, Mtmr3, Mtrr, Mttp, Mtus1, Muc2, Muc5ac, Mul1, Mvb12b, Mybpc3, Mydgf, Myh11, Myh14, Myh2, Myh6, Myh7, Myh7b, Myl1, Myl6b, Mylip, Mylk2, Myo18a, Myo18b, Myo19, Myo1c, Myo1e, Myo1h, Myo5c, Myog, Myoz3, Myrf, Myrfl, Myt1, Myt1l, Mzf1, NA, Naca, Nacad, Nap1l5, Naprt (PMID 31683443)
- Ciao3, Prn, Nav1, Nbeal2, Ncdn, Nckap5l, Ndrg2, Ndst1, Ndst4, Ndufa13, Ndufs2, Nectin1, Nelfb, Nelfe, Nell1, Rmp64, Neu1, Neurl1a, Neurl1b, Neurl4, Nfatc2, Nfe2l1, Nfic, Nfix, Nfkb2, Ngef, Nhlrc3, Nhsl1, Nhsl3, Nid1, Nim1k, Nin, Nipal3, Nipsnap3a, Nkain3, Nkx1-1, Nkx2-2, Nlrp3, Nme3, Nnmt, Nod1, Nos3, Notch3, Notch4, Nova2, Noxa1, Npas2, Npas4, Npbwr1, Npcd, Npepl1, Npffr1, Nppa, Npr1, Npr2, Nptx1, Nptxr, Nr1d1, Nr2e3, Nr4a1, Nr4a2, Nrap, Nrg2, Nrip1, Nrn1, Nrp2, Nrxn3, Nsg2, Nsmf, Nsun5, Ntmt2, Nudt22, Numb, Numbl, Nxnl1, Nxpe3, Nynrin, Nyx, Oas1h, Obscn, Obsl1, Olfm4, Omp, Onecut3, Oprd1, Osbp2, Osbpl11, Otof, Otog, Otop1, Otop2, Otop3, P3h3, Pabpc1l, Pabpn1, Pacrg, Pak6, Palld, Panx2, Paqr6, Paqr7, Parp10, Parp16, Parp3, Patz1, Pax2, Pax3, Pax6, Pax7, Pcdh12, Pcdh15, Pcdh20, Pcdha1, Pcdha3, Pcdha5, Pcdhac1, Pcdhb15, Pcdhb17, Pcdhga1, Pcdhga10, Pcdhga4, Pcdhga6, Pcdhga9, Pcdhgb4, Pcdhgb6, Pcdhgb7, Pcdhgb8, Pcif1, Pcolce, Pcsk1n, Pcx, Pcyox1, Pde11a, Pde6c, Pde8b, Pdgfra, Pdgfrb, Pdp2, Pdzd7, Peak1, Pear1, Peg10, Peg12, Pfkfb4, Pfn1, Phc2, Phf21b, Phgdh, Phldb3, Phospho1, Phrf1 (PMID 31683443)
- Pias4, Pidd1, Pigc, Pigo, Pigyl, Pik3ap1, Pik3cg, Pik3r2, Pim2, Pip4k2b, Pip5k1c, Pirt, Pitpnc1, Pkd1l2, Pkd1l3, Pklr, Pkn1, Pkp3, Pla2g3, Pla2g6, Plcg1, Plch2, Plec, Plekha6, Plekha7, Plekhg3, Plekhg4, Plekhh2, Plekhh3, Plekho1, Plin3, Plpp7, Plppr2, Plut, Plxnb1, Pmfbp1, Pnma1, Pnoc, Podxl2, Pofut2, Pofut4, Poldip3, Polr1d, Polr2f, Polr3g, Polr3gl, Popdc2, Pou2f2, Pou2f3, Pou3f1, Ppef2, Ppfia3, Ppfia4, Ppm1f, Ppm1h, Ppp1r13l, Ppp1r15a, Ppp1r16b, Ppp1r18, Ppp1r9b, Ppp2r3a, Ppp5c, Ppp6r1, Prcd, Prdm10, Prdm16, Primpol, Prkab2, Prkca, Prkcb, Prkcz, Prkd1, Prkdc, Prnd, Prob1, Prokr1, Proser1, Proser2, Proser3, Prox2, Prpf19, Prr12, Prr15l, Prr29, Prr7, Prrc2a, Prss22, Prss29, Prss50, Prss56, Prss8, Prtn3, Prune2, Psd4, Psen1, Pstpip1, Ptcd1, Ptger1, Ptk7, Ptms, Ptov1, Ptp4a3, Ptpn14, Ptpn21, Ptpn5, Ptpn6, Ptpn7, Ptprm, Ptprn, Ptprs, Ptpru, Purb, Purg, Pygm, Qrfp, Qsox1, Rab11fip1, Rab11fip3, Rab11fip5, Rab1b, Rab23, Rab27a, Rab36, Radil, Rai1, Ramp2, Rap1gap, Rapgef1, Rapgef4, Rapgefl1, Rara, Rasal1, Rasal3, Rasd2, Rasip1, Rasl10b, Rassf3, Raver1, Rbfox1, Rbfox3, Rbm15b, Rbm20, Rbmxl2, Rcbtb2, Rcc2, Rcsd1, Rd3, Rdh12, Relb, Reln (PMID 31683443)
- Repin1, Rere, Rfx8, Rgl3, Rgp1, Rgsl1, Rhbdf2, Rhcg, Rhebl1, Rhof, Rhoh, Rhox2d, Rictor, Rimbp2, Rims2, Rin1, Rin2, Rinl, Ripk3, Ripply3, Rln3, Rnf133, Rnf157, Rnf183, Rnf186, Rnf225, Rnf31, Rnf43, Robo4, Rom1, Rorb, Rp1l1, Rph3a, Rph3al, Rpl13a, Rpl22, Rpl3l, Rprd1b, Rps6ka4, Rps6ka6, Rps6kl1, Rreb1, Rsad1, Cplane2, Rspo1, Rtbdn, Rtkn, Rtn2, Rundc3a, Runx1, Runx3, Ryr1, Ryr2, Sall3, Samd1, Samd11, Samd14, Samd4, Sarm1, Satb1, Sbf1, Scaf1, Scap, Scarf2, Scn4a, Scn5a, Scnn1a, Scrib, Scrt1, Scrt2, Scube3, Scx, Sdk2, Sdr16c5, Sec14l1, Sec22c, Selenoi, Selenon, Sema3b, Sema3f, Sema4d, Sema6b, Sema6c, Senp3, Serpina10, Serpina16, Serpinf2, Setd1b, Setd4, Sez6l2, Sft2d2, Sgca, Sgsm2, Sh2b3, Sh2d3c, Sh2d4a, Sh3bp2, Sh3pxd2a, Sh3pxd2b, Sh3rf1, Sh3rf2, Sh3rf3, Shank1, Shank2, Shank3, Shbg, Shc2, Shd, Shf, Shmt2, Shroom3, Sigirr, Sim2, Sin3b, Sipa1, Sirt4, Slc11a2, Slc12a3, Slc12a4, Slc12a6, Slc22a12, Slc22a17, Slc25a34, Slc25a47, Slc26a10, Slc29a1, Slc29a2, Slc38a6, Slc39a13, Slc39a3, Slc39a4, Slc41a3, Slc44a2, Slc4a8, Slc5a1, Slc8a1, Slc9a5, Slco5a1, Slit1, Slitrk5, Smad1, Smarca2, Smarca5-ps, Smok2b, Smpd4, Snapc2, Snrk, Snrpd3, Snx11, Snx15 (PMID 31683443)
- Snx20, Soat2, Socs1, Sowahb, Sox2ot, Sox9, Sp5, Sp8, Spag1, Sparcl1, Spata31d1a, Spata31d1d, Spata33, Spatc1l, Speg, Spem1, Spen, Sphk2, Spns1, Spon2, Spout1, Spred3, Spry4, Spryd3, Spsb3, Sptb, Sptbn2, Spty2d1, Srf, Srms, Srpk2, Srrd, Srrm3, Srrm4, Srsf6, Ssbp4, Ssc5d, Ssr1, Sstr5, Dennd2b, St8sia2, St8sia5, Stab2, Stap2, Star, Stat5a, Stc2, Stim1, Stimate, Stk11, Stk36, Stk40, Stmn4, Ston1, Stpg3, Stx1b, Supt6, Svbp, Sycp3, Syf2, Syk, Syn2, Syn3, Syndig1l, Syne2, Syngr1, Synj2, Synm, Synpo, Sypl2, Syt12, Syt13, Syt5, Syt9, Sytl1, Syvn1, Szt2, Tacc2, Taco1, Tafa3, Tafa5, Tanc1, Taok1, Taok3, Tap2, Tarm1, Tbc1d10a, Tbc1d2, Tbc1d2b, Tbr1, Tbx2, Tbx3, Tbx3os2, Tbxa2r, Tceanc2, Tcf7l1, Tctn2, Tead1, Tead3, Tecr, Tekt2, Tenm2, Tes, Tescl, Tet3, Tex13b, Tex2, Tfap2e, Tfeb, Tff1, Tff3, Tfip11, Tgfb1, Tgfbr3l, Tha1, Thap3, Thbs1, Thpo, Thrap3, Thsd4, Thtpa, Thy1, Tiam1, Ticam1, Tinagl1, Tirap, Tjap1, Tk1, Tlcd3b, Tle3, Tlx1, Tm4sf5, Tm9sf1, Tmc6, Tmem108, Tmem130, Tmem132b, Tmem132e, Tmem150a, Tmem150b, Tmem151a, Tmem151b, Tmem161a, Tmem179, Tmem198, Tmem200b, Tmem252, Tmem259, Tmem43, Tmem54 (PMID 31683443)
- Tmem88, Tmie, Tmprss13, Tnfaip2, Tnfrsf13b, Tnfrsf13c, Tnfsf12, Tnfsfm13, Cnot12, Tnni1, Tnpo2, Tnrc6a, Tns1, Tnxb, Tom1l2, Tomm40l, Tpgs1, Tpi1, Tpr, Tpst2, Tradd, Trak1, Trank1, Trem2, Trerf1, Trhde, Trib3, Tril, Trim10, Trim11, Trim29, Trim47, Trim66, Trim68, Trim80, Tyw2, Trp53i13, Trpm1, Trpv4, Tsga10, Tsku, Tspan17, Tspyl4, Tssk1, Tssk6, Ttbk1, Ttc21a, Ttc23, Ttc24, Ttc28, Ttc39a, Ttc7, Ttc9, Tubb5, Tufm, Tuft1, Tulp1, Tyk2, Ube2ql1, Ubqln4, Ubr2, Ubxn10, Uckl1, Ugt1a1, Ugt1a10, Ugt1a2, Ugt1a5, Ugt1a6a, Ugt1a7c, Ugt1a9, Unc13a, Unc45b, Unc5a, Unc5b, Unc5cl, Ung, Upf1, Urad, Ush1c, Ush2a, Ushbp1, Usp21, Usp3, Usp36, Usp49, Usp6nl, Uvrag, Vash2, Vat1, Vax2os, Vegfa, Vgll4, Vill, Vps16, Vps25, Vps37b, Vps51, Vps52, Vps72, Vsig8, Vstm2l, Vsx2, Vwce, Vwf, Wdfy4, Wdr46, Wdr81, Wdr91, Wdr93, Wfdc1, Wfdc2, Wfs1, Whrn, Wif1, Wiz, Wnk4, Wnt10a, Wnt5a, Wnt7b, Wnt9a, Wt1, Xdh, Xirp1, Xrra1, Ydjc, Yif1b, Zan, Zap70, Zbtb12, Zbtb32, Zbtb37, Zbtb38, Zbtb4, Zbtb40, Zbtb41, Zbtb45, Zbtb7c, Zc3h12d, Zc3h18, Zcchc18, Zcchc3, Tut7, Zdhhc19, Zdhhc23, Zdhhc25, Zfand2b, Zfhx4, Zfp13, Zfp219, Zfp239 (PMID 31683443)
- Zfp276, Zfp30, Zfp316, Zfp423, Zfp444, Zfp462, Zfp467, Zfp532, Zfp536, Zfp579, Zfp629, Zfp64, Zfp641, Zfp647, Zfp697, Zfp703, Zfp704, Zfp707, Zfp773, Zfp865, Zfp879, Zfpm1, Zfr2, Zglp1, Zic5, Zim1, Zkscan5, Zmat3, Zmiz1, Zmynd15, Zmynd8, Znfx1, Znhit1, Zrsr2, Zrsr2-ps1, Zscan10, Zswim8 (PMID 31683443)

The compound affects the expression of mRNA:
- A1cf, A2ml1, Abcc9, Abhd2, Acaa1b, Acacb, Acadsb, Aco1, Acsl3, Acss2, Acy1, Adam17, Adar, Aff1, Aff4, Afmid, Agt, Ahctf1, Ahsg, Ak3, Akap13, Akr1d1, Alad, Alb, Aldh1l1, Aldh2, Aldh4a1, Aldh7a1, Aldob, Als2cl, Ambp, Amdhd1, Amfr, Amy1, Angptl3, Angptl4, Ank3, Aplp2, Apoe, Apoh, Ar, Arhgap21, Arhgap5, Arhgef26, Arl4a, Armc8, Arrdc2, Arsg, Aspscr1, Ass1, Atl2, Atp1a1, Atraid, B2m, B4galt1, Baiap2l1, Baz1b, Bcap31, Bckdk, Bcl9l, Bdh1, Bhlhe40, Bltp2, Bmper, Brd1, Bsg, Bst2, Btd, Btg2, C1qa, C1s2, C2, C2cd2, C3, C4b, Camk1d, Capn3, Cbx4, Ccdc68, Ccnt2, Cct4, Cdc26, Cdc37l1, Cdh1, Cdip1, Cdk6, Cebpb, Cep85l, Cers2, Ces1b, Ces1f, Ces2e, Cfap20, Cfb, Cfh, Cfhr1, Cfhr2, Cfhr4, Cfi, Cflar, Cggbp1, Cgn, Chil3, Ciart, Cish, Clcn3, Cldn1, Clec14a, Cmah, Cmpk2, Cntnap1, Col18a1, Commd2, Comtd1, Coq10b, Coq8a, Cpb2, Cpeb4, Cpn1, Cpn2, Cpne2, Cpne8, Crb3, Creg1, Crp, Cry1, Cryzl1, Csad, Csnk1g3, Ctsc, Ctss, Cxcl9, Cyp17a1, Cyp27a1, Cyp2a12, Cyp2c40, Cyp2c50, Cyp2c69, Cyp2c70, Cyp2d10, Cyp2d22, Cyp39a1, Cyp3a13, Cyp3a25, Cyp3a41b, Cyp4a12a, Cyp4a12b, Cyp51, D5Ertd579e, Dag1 (PMID 39298647)
- Dbt, Dcaf10, Dcaf11, Dcun1d4, Ddx3x, Degs1l, Dennd5b, Depdc7, Dgat2, Dhcr24, Dhcr7, Dnai1, Dpyd, Dst, Dus2, Dusp1, Dusp16, Dync1h1, Ebp, Ece1, Echdc1, Echdc2, Edem1, Ednra, Eef1a1, Eeig1, Efhd2, Ehd3, Eif3k, Eif4g1, Eif5, Ell2, Elovl5, Eno1, Enpp2, Ep300, Ephx1, Epn2, Erap1, Erg28, Errfi1, Esr1, Esrrg, Etnk2, F11, F7, F9, Fabp1, Fabp2, Fads1, Fads2, Fads6, Fam120a, Fam20b, Fam219b, Fam32a, Fam89a, Fasn, Fbxw9, Fcgr4, Fdft1, Fdps, Fem1b, Fermt2, Fetub, Fgg, Fkbp5, Fmo3, Fmo5, Fn1, Fnbp1l, Fosl2, Foxa2, Foxo1, Foxo3, Foxq1, Frmd8, Fyb2, Gamt, Ganab, Gapdh, Gbp10, Gbp3, Gbp6, Gbp7, Gcgr, Gclc, Gde1, Gfra1, Ghr, Gls2, Glyctk, Gm2a, Golim4, Got1, Gpat4, Gpd1, Gpd2, Gpi1, Gpld1, Gramd1c, Grk3, Grn, Gsta3, Gstm1, Gstm4, Gstp1, Gstt2, Gtf2ird1, Gzmb, H1f0, H2-Eb1, H2-Q10, H2-Q2, H2-Q4, H2-Q7, H2-Q8, H2-T27, Habp4, Hamp2, Hdhd3, Helz2, Herc6, Herpud1, Hfe, Hibadh, Hmgcr, Hnf4a, Hnrnpl, Homer2, Hpn, Hrg, Hs3st3b1, Hs6st1, Hsbp1l1, Hsd17b13, Hsd3b1, Hsd3b7, Hycc2, Id2, Ier2, Ifi207, Ifi27, Ifi27l2a, Ifi44, Ifih1, Ifit1, Ifit2, Ifit3, Ifitm3 (PMID 39298647)
- Igfals, Igfbp1, Igfbp2, Igtp, Iigp1, Il22ra1, Il6ra, Il6st, Ildr2, Inhba, Inhbc, Inhca, Insig1, Irf2bp2, Irf7, Irf9, Irgm1, Irgm2, Irs2, Ivd, Ivns1abp, Jade2, Jun, Jund, Kank2, Kifc3, Klf13, Klf9, Klhl21, Kng1, Krt18, Kyat3, Lamb3, Larp7, Lasp1, Lats2, Lbp, Lbr, Lcat, Ldha, Ldlr, Lgals3bp, Lgals8, Lifr, Lipg, Lman1, Lmtk2, Lonrf3, Lpin1, Lratd2, Lrp1, Lrrc47, Lrrc8a, Lsm4, Lss, Lurap1l, Ly6a, Ly6e, Lysmd3, Maco1, Man2a1, Maob, Map3k5, Mapre3, Marveld2, Masp1, Mbd1, Mbnl2, Med1, Med12l, Med13, Megf9, Mepce, Mfsd1, Mfsd2a, Mgat2, Mgll, Mif, Mknk2, Mkx, Mmp13, Mmrn2, Mndal, Mpeg1, Pfn2, Mpzl1, Mrtfb, Ms4a4c, Ms4a6c, Msmo1, Msrb1, Mst1, Mta3, Mtarc1, Mtss1, Mtus1, Mup11, Mup18, Mup7, Myc, Myo1e, N4bp1, Naa60, Nampt, Naprt, Ndrg2, Ndufs4, Nfe2l1, Nfil3, Nfxl1, Nipal1, Nkiras1, Nmrk1, Noct, Npm1, Nr1d1, Nr1i2, Nrg4, Nsdhl, Nt5c3b, Nt5dc3, Ntrk2, Oas2, Oas3, Oasl2, Orm3, Os9, Osbpl1a, Otc, Otud3, Pank3, Papss2, Parp12, Parp14, Parp16, Parp9, Pck1, Pcp4l1, Pcsk9, Pcyt2, Pde3b, Pde9a, Pdia6, Pdk4, Per1, Pex26, Pfdn5, Phaf1, Phf11b, Phlda1, Phldb2 (PMID 39298647)
- Pim3, Plg, Plk3, Pm20d1, Pmvk, Pnpla3, Pnpla7, Pnrc1, Polr2a, Por, Ppbp, Ppfibp1, Ppfibp2, Ppm1l, Ppp1r10, Ppp1r3b, Ppp2r5c, Prdx6, Prg4, Prkd3, Prlr, Prodh2, Pros1, Prox1, Proz, Prr14l, Prrc2a, Prrc2c, Prss22, Prxl2a, Psen1, Psmb8, Psmb9, Ptms, Ptp4a1, Ptp4a2, Ptpn3, Ptprr, Purb, Pxmp4, Rab3d, Rabgef1, Rad51b, Rad54l2, Raet1d, Rapgef4, Raph1, Rasgef1b, Rbks, Rbm15b, Rc3h1, Rdh11, Rel, Retnlg, Rfc3, Rgs5, Rhob, Rhobtb1, Rhoc, Rigi, Rnf169, Rnf213, Rock2, Rpl11, Rpl13, Rpl13a, Rpl17, Rpl35, Rpl35a, Rpl5, Rpl6, Rpl7, Rplp1, Rps11, Rps12, Rps14, Rps15, Rps15a, Rps17, Rps18, Rps19, Rps21, Rps23, Rps24, Rps3, Rps4x, Rps5, Rps6, Rps6ka4, Rps9, Rpsa, Rsad2, Rtf2, Rxra, Rxrg, S100a8, S1pr1, Saa4, Sall1, Samd9l, Sardh, Scamp5, Sdc2, Sdc4, Sdhaf1, Sec16a, Sel1l, Sel1l3, Sema4g, Septin9, Serinc2, Serinc3, Serpina3f, Serpina3g, Serpina3n, Serpinc1, Serpine2, Serpinf2, Serping1, Setd2, Sf1, Sf3b1, Sgk2, Shb, Shfl, Shisa5, Shld2, Sidt2, Siglec1, Siglece, Sigmar1, Sik1, Sik3, Slain2, Slc16a5, Slc17a2, Slc19a1, Slc19a2, Slc1a2, Slc22a26, Slc22a29, Slc23a1, Slc25a17, Slc25a30, Slc25a44, Slc25a51, Slc27a5, Slc2a9, Slc31a1, Slc35d2 (PMID 39298647)
- Slc35e1, Slc37a1, Slc38a3, Slc39a14, Slc41a2, Slc43a1, Slc45a3, Slc4a4, Slc66a2, Slco1a8, Slco1b2, Slfn5, Smcr8, Smg7, Smim20, Smlr1, Smo, Smoc2, Smurf2, Snd1, Snx10, Snx33, Socs3, Sort1, Sp100, Sparcl1, Spart, Spen, Spry4, Sqle, Sqor, Srebf2, Srp9, Srrm2, St3gal5, Stat1, Stat2, Stat3, Stbd1, Steap4, Stk16, Sult2a6, Sult2a7, Sult3a1, Sult3a2, Supt6, Susd6, Svil, Syde2, Synpo, Tacc2, Taf1b, Tap2, Tapbp, Tat, Tbc1d8, Tbcel, Tcn2, Tent4a, Tent5a, Tent5c, Tfam, Tfb1m, Tfr2, Tgoln1, Thrsp, Timp3, Tiparp, Tjp2, Tkfc, Tlcd2, Tlr12, Tm4sf1, Tmbim6, Tmc7, Tmco4, Tmem120a, Tmem86b, Tmie, Tmt1a, Tnfaip2, Tns1, Tob1, Tob2, Top2a, Tor1aip1, Tor3a, Tox, Tpcn1, Tprkb, Tpst2, Trib1, Trim12c, Trim2, Trim25, Trip12, Trp53inp1, Trp53inp2, Tsc22d1, Ttll8, Ttr, Tubb5, Tymp, Ubr4, Ubxn7, Uggt1, Ugt1a1, Ugt1a5, Ugt2b1, Ugt2b37, Ulk2, Upp2, Uroc1, Uros, Usp18, Usp2, Vtn, Wdr45b, Wdr6, Wrap73, Wwp1, Xaf1, Ypel2, Zbp1, Zbtb16, Zbtb20, Zbtb7a, Zfp292, Zfp36l1, Zfp512b, Zfp592, Zhx3, Zkscan7, Znfx1, Zwint (PMID 39298647)
- Acta1, Acta2, Afp, Alx4, Amn, Anxa1, Bmp6, Cdhr1, Cers1, Chga, Col1a1, Col3a1, Col8a2, Cp, Cubn, Cxcl12, Duxbl1, Edn1, Eomes, F3, Fam177a, Fezf2, Fga, Fgb, Gata3, Grap2, H2ac13, H2ac19, Igfbp7, Islr2, Kif19a, Ldb2, Lgr5, Loxl1, Mical2, Mir686, Mybpc1, Myl4, Myl9, Ndnf, Nkain4, Nos2, Npnt, Pakap, Postn, Ptgds, Rasgrp1, Rasl11b, Rbp4, Rhox5, Rplp2-ps1, Ddi2, Rspo3, S100g, Six3, Slc24a2, Slc27a2, Tagln, Tal1, Tcf7l2, Tcim, Thbs1, Tmem254, Tnnt1, Trpm6, Vegfc, Wnt1 (PMID 30951980)
- Apoa4, C8b, Cyp2b13, Cyp2b9, Egr1, Gstm3, Hsd3b4, Hsd3b5, Slc22a27 (PMID 31683443)

The compound results in decreased methylation of exon:
- Abcb9, Abcc1, Abcc8, Abcg8, Abi3, Acap3, Acp3, Acsf3, Acsl1, Adam11, Adat3, Adck2, Adcy3, Adcy6, Adgra2, Adgrb1, Adgre1, Adprh, Agap2, Ahdc1, Aifm2, Ajap1, Alx4, Amotl1, Ankrd34a, Ankrd61, Anks1, Anks3, Ano2, Anpep, Antkmt, Apba1, Aplnr, Aplp1, Arfip2, Arhgap20, Arhgef1, Arhgef19, Arhgef2, Arl3, Arnt2, Arrb2, Asb9, Asphd2, Atf3, Atn1, Atp1a3, Atp1a4, Atp2a3, Atp2c2, Atp7a, Atp8b3, Atxn1, Avpr1b, Avpr2, Axl, B4galnt4, Bag3, Bahcc1, Baiap2, Bak1, Barhl1, Bcr, Best2, Bfsp2, Bicc1, Bmp3, Bmp4, Bnc1, Brd3, Btbd17, Bud31, C1qa, C1qtnf12, C1qtnf3, C1qtnf4, C1qtnf5, C2cd2l, C3, C4b, C5ar1, Cacna1b, Cacna1e, Cacna1i, Calhm2, Calm3, Camta1, Capn12, Card11, Carmil1, Cass4, Cat, Cbarp, Cbx2, Cbx6, Ccdc106, Ccdc181, Ccdc185, Ccdc34, Drc2, Ccnd3, Ccr7, Cd27, Cd320, Cd4, Cdh6, Cdk10, Cdk9, Cdx1, Celf3, Celsr1, Celsr3, Cend1, Cep85, Cerk, Cfap45, Cfap65, Chrm1, Chrna9, Cidec, Cilp2, Cimap1d, Cit, Ckm, Cldn14, Cldn4, Clec4g, Clpx, Clstn1, Cngb1, Cnp, Cnpy1, Cnr2, Col16a1, Col4a2, Col6a6, Col7a1, Colq, Coq7, Coq8a, Coq8b, Coro2a, Coro7, Cpz, Creb3l3, Crip2, Crnkl1, Crtam, Crtc3, Crybb3 (PMID 33297965)
- Csrnp1, Cstl1, Ctdspl, Ctnna1, Ctnnbip1, Ctnnd2, Ctsa, Ctu2, Cul9, Cux2, Cwf19l1, Cybrd1, Cyp7a1, Cyth3, Dagla, Dbx1, Dcbld2, Dcx, Ddx11, Ddx4, Ddx51, Dera, Dgkh, Dgkz, Diras1, Dlec1, Dll4, Dmrtb1, Dmwd, Dnah8, Dnajc16, Dnmt3a, Dpysl4, Draxin, Dscam, Dst, Dusp26, Dxo, Edf1, Eef2k, Efnb3, Eif3g, Eif4a3, Eif4b, Eif4e3, Elfn2, Elovl5, Emilin2, Engase, Entpd2, Entrep3, Ephb2, Ephb4, Etv4, Etv6, Eva1b, Exoc3l4, Ezhip, F7, Fah, Fam124a, Fam131a, Fam217b, Fam219a, Fam241b, Fam243, Fam53b, Sack1h, Fanca, Fat4, Fbxo41, Fbxo6, Fcgr3, Fcho1, Fdps, Fem1al, Fes, Fga, Fgd5, Fgf1, Fgf17, Fgfr2, Fkbp4, Flcn, Flrt1, Fn1, Fndc5, Foxl2os, Foxl3, Foxo6, Frmd5, Fry, Ftmt, Fuca1, Furin, Fzd10, Fzd5, Gabbr1, Gad1, Galnt18, Gata6, Gdf1, Git1, Git2, Glb1, Gli1, Glis1, Gmpr, Gna11, Gnas, Gnasas1, Gnb2, Gorasp1, Gpc2, Gper1, Gpnmb, Gpr153, Gpr173, Gpr179, Gpr45, Grap, Grb7, Grik5, Grin1, Grin2a, Grm4, Gsc, Gtf2ird2, Gvin3, H2-DMa, H2-M10.5, H3f4, H6pd, Hadha, Hapln4, Haspin, Hba-x, Hcrtr1, Hdc, Hdgfl3, Hesx1, Hhipl1, Hic2, Hivep3, Hkdc1, Hmg20a, Hmgxb3, Hnrnpl, Hoxd11, Hr (PMID 33297965)

Compound: bisphenol S (MeSH C543008)
